HAND2: pathway-derived functional interactions
Reactome functional interaction network. Organism: Homo sapiens.

- HAND2 is acted on by [expression control] CTBP2, REST, TCF12.
- HAND2 is functionally linked, without direction, to [same complex, shared input] ELSPBP1, HAND1, MEF2C, NKX2-5, RUNX2.